Organism: Gallus gallus

Steps in order:

(1) Activated TLR5/TLR15 homodimer recruits MyD88 adaptor
activated TLR5 or 15 bound to ligand [plasma membrane] + 2 MyD88 [cytosol] => activated TLR homodimer : MyD88 complex [plasma membrane]
Cloning and analysis of full length chicken MyD88 revealed an open reading frame which encodes a predicted protein sequence of 368 amino acids (aa). Two more chicken MyD88 isoforms with 299 and 376 residues are described in the literature [Qiu Y et al 2008, Lynn et al 2003]. The amino acid sequences of the chMyD88 368 and 376 residue isoforms are 99% identical, 97% identical to the 299 aa chMyD88 predicted peptide and 68% identical to human MyD88 (296 aa).
Chicken MyD88 is recruited to the activated hetero or homodimer of chTLR that is located either on plasma membrane (TLR4, TLR2/1, TLR5 and TLR15) or endosome membrane (TLR7 and TLR21).
Where:
  activated TLR5 or 15 bound to ligand = any of bacterial flagellin bound to chicken TLR5 homodimer, TLR15 bound to recognized ligand
  bacterial flagellin bound to chicken TLR5 homodimer = complex of TLR5:TLR5 homodimer, Flagellin -phase1 and/or 2
  TLR5:TLR5 homodimer = complex of 2 TLR5
  Flagellin -phase1 and/or 2 = any of Flagellin (phase 2 - flagellin) (fljB), Flagellin (phase1- flagellin) (fliC)
  TLR15 bound to recognized ligand = complex of Ligand recognized by chicken TLR15, TLR15 homodimer
  TLR15 homodimer = complex of 2 TLR15
  activated TLR homodimer : MyD88 complex = complex of activated TLR5 or 15 bound to ligand, 2 MyD88
PMID: 18582498, 19679662, 17676477, 19002681, 12447442
Follows, from another pathway: Bacterial Flagellin binds TLR5 homodimer; TLR15 binds to recognized ligand
Next: step 2

(2) IRAK4 binds to activated TLR5 or 15
2 IRAK4 (RCJMB04_17b10) [cytosol] + activated TLR homodimer : MyD88 complex [plasma membrane] => IRAK4 : MyD88 : activated TLR5 or TLR15 [plasma membrane]
Catalysed by: IRAK4 : MyD88 : activated TLR5 or TLR15 [plasma membrane], protein serine/threonine kinase activity (active unit: IRAK4 (RCJMB04_17b10)) (EC 2.7.11.-)
Mammalian IL-1 receptor-associated kinases IRAK-1, IRAK-2 and IRAK-4 form a multigene family. Those proteins are Ser/Thr protein kinases that are required for TLR mediated pathways leading to NFkB activation. Another IRAK family member IRAK-M has been identified as an inhibitor of TLR signaling.
Mammalian IRAK-4 is the homolog of Drosophila melanogaster Pelle. Like Pelle and unlike the other mammalian IRAKs, IRAK-4 is considered to be a central TIR signalling mediator in innate immunity. Mutagenesis analysis showed that any interference with IRAK-4's kinase activity virtually abolished downstream events. This is not the case with other members of the IRAK family.
Formation of MyD88:IRAKs multimer relies on homotypic interactions of death domains (DD). It triggers a cascade of phosphorylation reactions that leads to activation of NF-kB/AP-1 and transcription of multiple genes involved in the immune response.
The predicted chicken full-length IRAK-4 protein contains 414aa and is 58% identical to human IRAK-4. Chicken IRAK-4 contains a conserved N-terminal death domain and C-terminal protein kinase domain.
Where:
  IRAK4 : MyD88 : activated TLR5 or TLR15 = complex of 2 IRAK4 (RCJMB04_17b10), activated TLR homodimer : MyD88 complex
PMID: 19539094, 19167362, 12814703, 11960013, 11923871
Next: step 3
Leads on, in another pathway, to: TRAF6 binds to p-IRAK2 complexed with activated TLR

(3) Autophosphorylation of IRAK4 bound to activated TLR5 or 15
IRAK4 : MyD88 : activated TLR5 or TLR15 [plasma membrane] + 2 ATP [cytosol] => 2 ADP [cytosol] + activated TLR : MyD88 : p-IRAK4 [plasma membrane]
Chicken IRAK4 shows 66% amino acid identity to human IRAK4. It is assumed here that chicken IRAK4 is activated by autophosphorylation like its human homologue.
Where:
  activated TLR : MyD88 : p-IRAK4 = complex of activated TLR homodimer : MyD88 complex, 2 activated IRAK4 (RCJMB04_17b10)
  activated IRAK4 (RCJMB04_17b10): with O-phospho-L-serine, O-phospho-L-threonine
PMID: 14625308, 18438411
Next: step 4

(4) IRAK2 binds to IRAK4 associated with activated TLR : MyD88 complex
activated TLR : MyD88 : p-IRAK4 [plasma membrane] + 2 IRAK2 (RCJMB04_29d24) [cytosol] => IRAK2 : p-IRAK4 :MyD88 : activated TLR [plasma membrane]
In mammals activated IRAK4 phosphorylates both IRAK1 and IRAK2. Activated IRAK1 and IRAK2 in turn induce NFkB and AP-1 intracellular signaling cascades mediated by TRAF6.
Bioinformatic analysis reveals no evidence of IRAK1 in the chicken genome. It is possible that the chicken TLR pathway utilizes only IRAK-2, which shares 47% amino acid sequence identity with human IRAK2.
Where:
  IRAK2 : p-IRAK4 :MyD88 : activated TLR = complex of 2 IRAK2 (RCJMB04_29d24), activated TLR : MyD88 : p-IRAK4
PMID: 19224918, 18438411, 19539094
Next: step 5

(5) Activated IRAK4 bound to activated TLR : MyD88 complex phosphorylates IRAK2
2 ATP [cytosol] + IRAK2 : p-IRAK4 :MyD88 : activated TLR [plasma membrane] => 2 ADP [cytosol] + p-IRAK2 : p-IRAK4 : activated TLR : MyD88 [plasma membrane]
Catalysed by: IRAK2 : p-IRAK4 :MyD88 : activated TLR [plasma membrane], protein serine/threonine kinase activity (active unit: IRAK4 (RCJMB04_17b10)) (EC 2.7.11.-)
In mammals activated IRAK4 phosphorylates both IRAK1 and IRAK2. Activated IRAK1 and IRAK2 in turn induce NFkB and AP-1 intracellular signaling cascades mediated by TRAF6.
Bioinformatic analysis reveals no evidence of IRAK1 in the chicken genome. It is possible that the chicken TLR pathway utilizes only IRAK-2, which shares 47% amino acid sequence identity with human IRAK2.
Where:
  p-IRAK2 : p-IRAK4 : activated TLR : MyD88 = complex of 2 phosphorylated IRAK2 (RCJMB04_29d24), activated TLR : MyD88 : p-IRAK4
  phosphorylated IRAK2 (RCJMB04_29d24): with 2 x phosphorylated residue
PMID: 19224918, 18438411, 19539094

Participating genes (sub-pathways included) (47): CHUK, DUSP14, DUSP16, DUSP3, DUSP4, DUSP5, DUSP8, ENSGALP00000020155, JUN, LY96, MAP2K2, MAP2K4, MAP3K7, MAP3K7IP3, MAPK10, MAPK12, MAPK13, MAPK14, MAPK3, MAPK8, MAPK9, MAPKAPK2, MAPKAPK3, MKP1, MKP3, MYD88, NFKB1, NFKBIA, RCJMB04_15c17, RCJMB04_17b10, RCJMB04_18i8, RCJMB04_25f21, RCJMB04_29d24, RCJMB04_29g15, RCJMB04_8f10, RELA, RPS27A, TIRAP, TLR1, TLR15, TLR1Lb, TLR2-1, TLR4, TLR5, TRAF6, UBA52, UBB
Salmonella enterica subsp. enterica serovar Typhimurium str. LT2 genes: fliC, fljB

These steps make up the pathway: MyD88 cascade initiated on plasma membrane
Reactome R-GGA-977240; GO: MyD88-dependent toll-like receptor signaling pathway (GO:0002755)

Part of: TLR5 cascade; TLR15 cascade
Contains the pathways:
- NFkB and MAPK activation mediated by TRAF6

Myeloid differentiation factor 88 (MyD88) is Toll/interleukin (IL)-1 (TIR)-domain containing adapter protein which plays a crucial role in TLR signaling. All TLRs except TLR3 can initiate downstream signaling through MyD88. In the MyD88-dependent pathway, once the adaptor is bound to TLR it leads to recruitment of proteins of the IL1 receptor associated kinase family - IRAK, followed by activation of tumor necrosis factor receptor-associated factor 6 (TRAF6). TRAF6 is an ubiquitin E3 ligase which in turn induces autophosphorylation of TGF-beta activating kinase 1 (TAK1). Activated TAK1 can ultimately mediate the induction of transcription factor NF-kB or mitogen-activated protein kinases (MAPK), such as JNK, p38 and ERK. This results in the translocation of the activated NF-kB and MAPKs to the nucleus and the initiation of appropriate gene transcription leading to the production of many proinflammatory cytokines and antimicrobial peptides.
The chicken MyD88 gene was cloned and its expression was detected in cecum, heart, spleen, liver, kidney, female reproductive tract, thymus and bursa. Over-expression of chicken MyD88 (299aa) significantly stimulated the activation of NF-kB in vitro.
PMID: 18582498, 17964652, 17676477, 21095203, 12814703